Pathway: glycine biosynthesis
Organism: Streptococcus agalactiae serotype III (strain NEM316)

Class: Amino-acid biosynthesis

Sub-pathway: glycine from L-serine
Step 1 of 1: Serine hydroxymethyltransferase, gene glyA (gbs1106), UniProt Q8E5C6, EC 2.1.2.1
  (6R)-5,10-methylene-5,6,7,8-tetrahydrofolate + glycine + H2O = (6S)-5,6,7,8-tetrahydrofolate + L-serine [RHEA:15481]
  Cofactors: pyridoxal 5'-phosphate
  Location: Cytoplasm
  Function: Catalyzes the reversible interconversion of serine and glycine with tetrahydrofolate (THF) serving as the one-carbon carrier. This reaction serves as the major source of one-carbon groups required for the biosynthesis of purines, thymidylate, methionine, and other important biomolecules. Also exhibits THF-independent aldolase activity toward beta-hydroxyamino acids, producing glycine and aldehydes, via a retro-aldol mechanism.
  Evidence for the pathway: by sequence model
